Regulon: H16_A2655 regulon
Species: Cupriavidus taiwanensis
Database: RegPrecise 3
Biological process: Metabolite transport
Regulator family: GntR/MocR
Regulator locus tag: RALTA_A2147
Regulog: H16_A2655 - Ralstonia
Regulator type: Transcription factor
Size: 8 genes in 2 operons
Method: comparative genomics reconstruction; positions are relative to the first gene's start codon

Regulated operons:
- PF01810. Site: GACCTGTATCG-(13)-AAAGTGTACCG-(0)-GTACTGTACCG at -101 (score 13.8). Genes: PF01810 (RALTA_A2694): Transporter, LysE family.
- h16_A2656-h16_A2657-PF01810-PF00892-h16_A1735-aspB-h16_A2663. Site: CAACTGTACTG-(13)-CAACTGTACCG-(0)-GTACTGTACCG at -72 (score 15.5). Genes: h16_A2656 (RALTA_A2148): Riboflavin-specific deaminase; h16_A2657 (RALTA_A2149): Threonyl/alanyl tRNA synthetase, SAD; PF01810 (RALTA_A2150): Transporter, LysE family; PF00892 (RALTA_A2151): Permease of the drug/metabolite transporter (DMT) superfamily; h16_A1735 (RALTA_A2152): putative endoribonuclease; L-PSP family; aspB (RALTA_A2153): Aspartate aminotransferase (AspB-4) (EC 2.6.1.1); h16_A2663 (RALTA_A2154): Glutathione S-transferase.
